Simplified diagram depicting Ras signaling and crosstalk with PI3 kinase- Akt pathway in leukemia
Clinical and Proteomic Characterization of Acute Myeloid Leukemia with Mutated RAS. Tapan M. Kadia, et al. Cancer. ;118(22):5550-5559. PMC3416961, F1

Candidate Homo sapiens genes, from OCR of the figure and alias matching: FLT3, PDGFRB, BCR, MTOR
